# aspartate N-acetyltransferase
EC 2.3.1.17
Class: Transferases > Acyltransferases > Transferring groups other than aminoacyl groups
Systematic name: acetyl-CoA:L-aspartate N-acetyltransferase
Also called: aspartate acetyltransferase; L-aspartate N-acetyltransferase

## Reaction
acetyl-CoA + L-aspartate = CoA + N-acetyl-L-aspartate

## Reactions in KEGG
Acetyl-CoA + L-Aspartate <=> CoA + N-Acetyl-L-aspartate (R00487)

## Substrates
acetyl-CoA; L-aspartate

## Products
CoA; N-acetyl-L-aspartate

## Pathways
Alanine, aspartate and glutamate metabolism (map00250)
Metabolic pathways (map01100)

## Orthologs
aspartate N-acetyltransferase (NAT8L, K18309): human ASPNAT

## History
EC 2.3.1.17 created 1965

## References
Goldstein FB. Biosynthesis of N-acetyl-L-aspartic acid. J Biol Chem 234:2702-2706 (1959)
Knizley H Jr. The enzymatic synthesis of N-acetyl-L-aspartic acid by a  water-insoluble preparation of a cat brain acetone powder. J Biol Chem 242:4619-22 (1967) PMID:6061408
